MNXR205600: reaction in the MetaNetX namespace

Reaction: PMF [side 1] + Reduced thioredoxin [side 1] = PMF [side 2] + Reduced thioredoxin [side 2]
Mass and charge balanced. Transport between compartments.
Compounds:
- PMF (MNXM01; mnx:PMF), H, charge 1, SMILES [H+]
- Reduced thioredoxin (MNXM1564115; vmhM:trdrd), C10H14N4O4S2*4, charge 0, SMILES [*]N[C@@H](CS)C(=O)N[C@@H]([*])C(=O)N[C@@H]([*])C(=O)N[C@@H](CS)C([*])=O

The same reaction in each source database:
- VMH HMR_6618: h [cytosol] + Reduced thioredoxin [cytosol] => h [mitochondrion] + Reduced thioredoxin [mitochondrion]
